Pathway figure: Caspase-2–dependent activation of de novo lipogenesis
Paper: Metabolic injury of hepatocytes promotes progression of NAFLD and AALD. Raquel Carvalho-Gontijo, et al. Semin Liver Dis. ;42(3):233-249. PMC9662188, F2
Possible Homo sapiens genes, matched automatically to the figure's text: IL17RC, DHCR7, DHCR24, CYP7A1, LDLR, FASN

Caption: ER and IL-17A facilitate TNFα/TNFR-mediated lipogenesis in alcohol-damaged hepatocytes via activation of the caspase 2-SP1-SREBP1/2-DHCR7 pathway. Schematic representation of cholesterol and fatty acid synthesis pathways.
